Reaction: diphosphate + Adenosyl-cobyrinate-a-c-diamide + phosphate = Cob-I-yrinate-a-c-diamide + ATP + H2O
Not balanced or not checked.
Compounds:
- diphosphate (MNXM11; chebi:33019), HO7P2, charge -3, SMILES [H]OP(=O)([O-])OP(=O)([O-])[O-]
- Adenosyl-cobyrinate-a-c-diamide (MNXM147427; biggM:adcob1nda)
- phosphate (MNXM9; chebi:43474), HO4P, charge -2, SMILES [H]OP(=O)([O-])[O-]
- Cob-I-yrinate-a-c-diamide (MNXM147452; biggM:cob1nda)
- ATP (MNXM3; chebi:30616), C10H12N5O13P3, charge -4, SMILES NC1=NC=NC2=C1N=CN2[C@@H]1O[C@H](COP(=O)([O-])OP(=O)([O-])OP(=O)([O-])[O-])[C@@H](O)[C@H]1O
- H2O (WATER; mnx:WATER), H2O, charge 0, SMILES [H]O[H]

The same reaction in each source database:
- BiGG: Phosphate + Diphosphate + Adenosyl-cobyrinate-a-c-diamide = ATP C10H12N5O13P3 + H2O H2O + Cob-I-yrinate-a-c-diamide

Names: Cob I yrinate a c diamide adenosyltransferase 2

Source identifiers: BiGG COB1NDAAT2
MetaNetX MNXR96817
